PCDHGA12 (Homo sapiens): relations recorded in Comparative Toxicogenomics Database
This database curates links between chemicals and genes. Its gene-to-gene pairs are inferred by rule, often only because both genes are linked to the same chemical, so the cited papers may not show a direct effect.

PCDHGA12 has its expression controlled by INS [PMID 28628672].
PCDHGA12 is affected by 3-isobutyl-1-methyl-7H-xanthine [PMID 28628672]; 4,4'-sulfonyldiphenol [PMID 28628672]; Arsenic [PMID 21291286]; amosite asbestos [PMID 29626692]; arsenite(3-) [PMID 23974009]; bisphenol A [PMID 28628672]; crocidolite asbestos [PMID 29626692]; dexamethasone [PMID 28628672]; indometacin [PMID 28628672]; valproic acid [PMID 29154799].